3'-hydroxyrotenone (cpd25726) in ModelSEED biochemistry

formula C23H22O7, charge 0, mass 410.0; SMILES C=C(CO)[C@H]1Cc2c(ccc3c2O[C@@H]2COc4cc(OC)c(OC)cc4[C@@H]2C3=O)O1; InChIKey ZJMLELXRQUXRIU-HBGVWJBISA-N

Synonyms: 8'-hydroxyrotenone; amorphigenin

MetaCyc CPD-9544

Formed in:
- Rotenone => 3'-hydroxyrotenone (rxn25339)
- 4'-hydroxy-rot-2'-enonate => 2 H+ + 3'-hydroxyrotenone (rxn25340)
- 5'-hydroxy-rot-2'-enonate => 2 H+ + 3'-hydroxyrotenone (rxn25341)
- H+ + Acceptor + 5'-hydroxy-rot-2'-enonate <=> 3'-hydroxyrotenone + Donor-H2 (rxn41601)
- H+ + Acceptor + 4'-hydroxy-rot-2'-enonate <=> 3'-hydroxyrotenone + Donor-H2 (rxn43850)
- O2 + Rotenone + Donor-H2 <=> H2O + Acceptor + 3'-hydroxyrotenone (rxn45513)